Curated chemical-gene interactions, Comparative Toxicogenomics Database
Organism: Rattus norvegicus

Interactions in context:
- the compound inhibits the reaction [Carrageenan results in increased expression of CMA1 protein] (PMID 18429935)
- the compound inhibits the reaction [Carrageenan results in increased expression of MMP9 protein] (PMID 18429935)
- the compound inhibits the reaction [Carrageenan results in increased activity of MPO protein] (PMID 18429935)
- the compound inhibits the reaction [Carrageenan results in increased expression of NOS2 protein] (PMID 18429935)
- the compound inhibits the reaction [Carrageenan results in increased expression of PECAM1 protein] (PMID 18429935)
- the compound inhibits the reaction [Carrageenan results in increased expression of TNF protein] (PMID 18429935)

Effects on cell and tissue processes:
- the compound inhibits the reaction [Carrageenan results in increased angiogenesis], in Tissues (PMID 18429935)
- the compound inhibits the reaction [[Carrageenan results in increased angiogenesis] which results in increased expression of PECAM1 protein], in Tissues (PMID 18429935)
- the compound inhibits the reaction [[Carrageenan results in increased angiogenesis] which results in increased hemoglobin biosynthetic process], in Tissues (PMID 18429935)
- the compound inhibits the reaction [Carrageenan results in increased hemoglobin biosynthetic process], in Tissues (PMID 18429935)
- the compound inhibits the reaction [Carrageenan results in increased mast cell degranulation], in Tissues (PMID 18429935)

Compound: adelmidrol (MeSH C552602)
